MetaCyc pathway: pyruvate to cytochrome bo oxidase electron transfer

8 reactions in ModelSEED biochemistry, ordered through shared intermediates.

1. rxn09167 | pyruvic (cytochrome b1) dehydrogenase | H2O + Pyruvate + Ubiquinone-8 => CO2 + Acetate + Ubiquinol-8 | EC 1.2.2.2, 1.2.5.1
2. rxn12494 | ubiquinol oxidase | O2 [inside] + 4 H+ [inside] + 2 Ubiquinol-8 [inside] => 2 H2O [inside] + 4 H+ [outside] + 2 Ubiquinone-8 [inside] | EC 1.10.3.-
3. rxn21874 | pyruvic (cytochrome b1) dehydrogenase | H2O + Pyruvate + Ubiquinones <=> CO2 + Acetate + Ubiquinols | EC 1.2.5.1
4. rxn44766 | unnamed reaction | O2 [inside] + 5 H+ [inside] + 2 Ubiquinols [inside] <=> 2 H2O [inside] + 5 H+ [outside] + 2 Ubiquinones [inside]
5. rxn37076 | pyruvic (cytochrome b1) dehydrogenase | H2O + Pyruvate + Ubiquinone-9 => CO2 + Acetate + ubiquinol(9) | EC 1.2.5.1
6. rxn37452 | ubiquinol oxidase | O2 [inside] + 4 H+ [inside] + 2 ubiquinol(9) [inside] => 2 H2O [inside] + 4 H+ [outside] + 2 Ubiquinone-9 [inside] | EC 1.10.3.-
7. rxn37077 | pyruvic (cytochrome b1) dehydrogenase | H2O + Pyruvate + Ubidecarenone => CO2 + Acetate + ubiquinol(10) | EC 1.2.5.1
8. rxn37453 | ubiquinol oxidase | O2 [inside] + 4 H+ [inside] + 2 ubiquinol(10) [inside] => 2 H2O [inside] + 4 H+ [outside] + 2 Ubidecarenone [inside] | EC 1.10.3.-

Classes: Aerobic Respiration; Electron Transfer; ; Generation of Precursor Metabolite and Energy